Iguratimod (JAN/INN)
KEGG drug D01146

## Properties
- Formula: C17H14N2O6S
- Exact mass: 374.0573
- Mol weight: 374.37

## Efficacy
- Antirheumatic, NF-kappa B inhibitor

## Targets
- NFKB1

## Pathways of the targets
- NF-kappa B signaling pathway (hsa04064)
- Osteoclast differentiation (hsa04380)

## Metabolism
- Enzyme: NAT

## Class
- Anti-inflammatory
- DG01985  Disease modifying anti-rheumatic drug (DMARD)
- Metabolizing enzyme substrate
- DG02928  NAT substrate

## Classification
- Therapeutic category of drugs in Japan > 3  Agents affecting metabolism > 39  Other agents affecting metabolism > 399  Miscellaneous > 3999  Others
- Drug groups > Anti-inflammatory > DG01985  Disease modifying anti-rheumatic drug (DMARD)
- Drug groups > Metabolizing enzyme substrate > DG02928  NAT substrate
- Target-based classification of drugs > Not elsewhere classified > Genetic information processing > Transcription factor > NFKB1
- New drug approvals in Japan [br08318.html] > Drugs with new active ingredients
- New drug approvals in the USA, Europe and Japan [br08328.html] > Approval dates by FDA, EMA and PMDA
- Drug metabolizing enzymes and transporters [br08309.html] > Drug metabolizing enzymes

## Comment
- Therapeutic category: 3999
- Product: D01146<JP>

## Cross-references
- CAS: 123663-49-0
- PubChem: 7848209
- ChEBI: 31689
- PDB-CCD: 7TN[PDBj]
- LigandBox: D01146
